Complex: HSP90AA1-TSC1-TSC2 complex
Species: Homo sapiens
Database: CORUM
Cell line: HEK293 cells
Purification: coimmunoprecipitation
Reference: PMID 29127155

Subunits (3):
- TSC1 (TSC complex subunit 1): Hamartin
- TSC2 (TSC complex subunit 2): Tuberin
- HSP90AA1 (heat shock protein 90 alpha family class A member 1): Heat shock protein HSP 90-alpha
